# GABA-A receptor agonist
KEGG drug group DG01567

Class:
* Neuropsychiatric agent

Members:
* D01071  Hexobarbital (JAN/INN)
* Thiopental
* C07521  Thiopental
* D00714  Thiopental sodium (JP19/USP/INN)  <JP>
* Propofol
* D00549  Propofol (JAN/USP/INN)  <JP/US>
* D04257  Fospropofol disodium (USAN)
* D00700  Mephobarbital (JAN/USP); Methylphenobarbital (INN)
* Phenobarbital
* D00506  Phenobarbital (JP19/USP/INN)  <JP>
* D00701  Phenobarbital sodium (JAN/USP/INN)  <JP/US>
* D08356  Phenobarbital diethylamine
* D00280  Clonazepam (JP19/USP/INN)  <JP/US>
* D00058  gamma-Aminobutyric acid (JAN)
* D00293  Diazepam (JP19/USP/INN)  <JP/US>
* Chlordiazepoxide
* D00267  Chlordiazepoxide (JP19/USP/INN)  <JP>
* D00693  Chlordiazepoxide hydrochloride (JAN/USP)  <US>
* Medazepam
* D01292  Medazepam (JP19/INN)  <JP>
* D04882  Medazepam hydrochloride (USAN)
* D00365  Lorazepam (JP19/USP/INN)  <JP/US>
* D01245  Bromazepam (JP19/USAN/INN)  <JP>
* D01253  Clobazam (JAN/USAN/INN)  <JP/US>
* D00470  Prazepam (JP19/USAN/INN)
* D00225  Alprazolam (JP19/USP/INN)  <JP/US>
* D08283  Nordazepam (INN)
* D01354  Fludiazepam (JP19/INN)
* D01293  Ethyl loflazepate (JP19/INN)  <JP>
* D01514  Etizolam (JP19/INN)  <JP>
* D01328  Clotiazepam (JP19/INN)  <JP>
* D01268  Cloxazolam (JP19/INN)  <JP>
* D01254  Tofisopam (JP19/INN)  <JP>
* D01316  Mexazolam (JAN/INN)
* D00376  Meprobamate (JAN/USP/INN)  <US>
* Pentobarbital
* D00499  Pentobarbital (USP/INN)
* D00500  Pentobarbital sodium (JAN/USP)  <US>
* D02253  Pentobarbital calcium (JP19)  <JP>
* Amobarbital
* D00555  Amobarbital (JP19/INN)
* D02252  Amobarbital sodium (JAN/USP)
* D01740  Barbital (JP19/INN)
* Secobarbital
* D00430  Secobarbital (USP/INN)
* D01310  Secobarbital sodium (JAN/USP)
* Flurazepam
* D00329  Flurazepam (JAN/INN)
* D00695  Flurazepam hydrochloride (USP)  <US>
* D01408  Flurazepam hydrochloride (JP19)  <JP>
* D00531  Nitrazepam (JP19/USAN/INN)  <JP>
* D01230  Flunitrazepam (JP19/USAN/INN)  <JP>
* D00311  Estazolam (JP19/USP/INN)  <JP/US>
* D00387  Triazolam (JP19/USP/INN)  <JP/US>
* D01657  Lormetazepam (JAN/USAN/INN)  <JP>
* D00370  Temazepam (USP/INN)  <US>
* Midazolam
* D00550  Midazolam (JAN/USP/INN)  <JP/US>
* D00696  Midazolam hydrochloride (USAN)  <US>
* D05028  Midazolam maleate (USAN)
* D01744  Brotizolam (JP19/USAN/INN)  <JP>
* D00457  Quazepam (JAN/USP/INN)  <JP/US>
* Loprazolam
* D07326  Loprazolam (INN)
* D08145  Loprazolam mesilate
* Remimazolam
* D11788  Remimazolam (USAN/INN)
* D10194  Remimazolam besylate (USAN); Remimazolam besilate (JAN)  <JP/US>
* D01593  Nimetazepam (JAN/INN)
* D00532  Glutethimide (JAN/INN)
* D01372  Zopiclone (JP19/INN)  <JP>
* Zolpidem
* D08690  Zolpidem (INN)
* D00706  Zolpidem tartrate (JP19/USP)  <JP/US>
* D02624  Eszopiclone (JAN/USP/INN)  <JP/US>
* D00557  Methaqualone (JAN/USAN/INN)
* Rilmazafone
* D08481  Rilmazafone (INN)
* D01564  Rilmazafone hydrochloride hydrate (JP19)  <JP>
* Thiamylal
* D06106  Thiamylal
* D00713  Thiamylal sodium (JP19)  <JP>
* D01278  Oxazolam (JP19/INN)  <JP>
* D01758  Haloxazolam (JP19/INN)
* D01286  Flutazolam (JAN/INN)
* D01279  Flutoprazepam (JAN/INN)
* D02616  Pagoclone (USAN/INN)
* D02833  Alpidem (USAN/INN)
* D03155  Bretazenil (USAN/INN)
* D03737  Dextofisopam (USAN/INN)
* D04282  Gaboxadol (USAN/INN)
* D04721  Levotofisopam (USAN/INN)
* D07784  Delorazepam (INN)
* D12449  Cipepofol (USAN/INN)
